FAD biosynthesis in Methanocaldococcus sp. (strain FS406-22)

Class: Cofactor biosynthesis

Sub-pathway: FAD from FMN
Step 1 of 1: FAD synthase, gene ribL (MFS40622_0810), UniProt D3S3T0, EC 2.7.7.2
  FMN + ATP + H(+) = FAD + diphosphate [RHEA:17237]
  Cofactors: a divalent metal cation
  Evidence for the pathway: by sequence model
